EC 2.4.1.255: protein O-GlcNAc transferase (BRENDA) (part 4 of 7)
Reaction: UDP-N-acetyl-alpha-D-glucosamine + [protein]-L-serine = UDP + [protein]-3-O-(N-acetyl-beta-D-glucosaminyl)-L-serine

kcat:
- 0.000073 s-1 for UDP-GlcNAc (using CARM1 as cosubstrate, at 37°C, pH not specified in the publication); Homo sapiens [Shen 2012]
- 0.000077 s-1 for UDP-GlcNAc (using calcium/calmodulin-dependent kinase IV as cosubstrate, at 37°C, pH not specified in the publication); Homo sapiens [Shen 2012]
- 0.00057 s-1 for UDP-GlcNAc (using TAB1 as cosubstrate, at 37°C, pH not specified in the publication); Homo sapiens [Shen 2012]
- 0.00093 s-1 for UDP-GlcNAc (using Nup62 as cosubstrate, at 37°C, pH not specified in the publication); Homo sapiens [Shen 2012]
- 0.0015 s-1 for UDP-N-azidoacetylglucosamine (wild-type, pH 7.2 22°C); Homo sapiens [Rodriguez 2015]
- 0.0027 s-1 for UDP-GlcNAc (mutant C917A, pH 7.2 22°C); Homo sapiens [Rodriguez 2015]
- 0.008 s-1 for UDP-GlcNAc (wild-type, pH 7.2 22°C); Homo sapiens [Rodriguez 2015]
- 0.0085 s-1 for UDP-N-azidoacetylglucosamine (mutant C917A, pH 7.2 22°C); Homo sapiens [Rodriguez 2015]
- 0.122 s-1 for UDP-GlcNAc (isolated core enzyme GtfA, pH 7.5, 37°C); Streptococcus pneumoniae TIGR4 [Shi 2014]
- 1.25 s-1 for UDP-GlcNAc (GtfA-GtfB complex, pH 7.5, 37°C); Streptococcus pneumoniae TIGR4 [Shi 2014]
- 1.76 s-1 for UDP-GlcNAc; Homo sapiens [Zhang 2009]
- 2.48 s-1 for YSDSPSTST; Homo sapiens [Zhang 2009]

kcat/KM:
- 0.001 mM-1 s-1 for UDP-N-azidoacetylglucosamine (mutant C917A, pH 7.2 22°C); Homo sapiens [Rodriguez 2015]
- 0.002 mM-1 s-1 for UDP-GlcNAc (mutant C917A, pH 7.2 22°C); Homo sapiens [Rodriguez 2015]
- 0.003 mM-1 s-1 for UDP-N-azidoacetylglucosamine (wild-type, pH 7.2 22°C); Homo sapiens [Rodriguez 2015]
- 0.0037 mM-1 s-1 for UDP-GlcNAc (wild-type, pH 7.2 22°C); Homo sapiens [Rodriguez 2015]
- 0.011 mM-1 s-1 for UDP-GlcNAc (isolated core enzyme GtfA, pH 7.5, 37°C); Streptococcus pneumoniae TIGR4 [Shi 2014]
- 0.016 mM-1 s-1 for UDP-GlcNAc (using CARM1 protein as cosubstrate, at 37°C, pH not specified in the publication); Homo sapiens [Shen 2012]
- 0.035 mM-1 s-1 for UDP-GlcNAc (using calcium/calmodulin-dependent kinase IV as cosubstrate, at 37°C, pH not specified in the publication); Homo sapiens [Shen 2012]
- 0.08 mM-1 s-1 for UDP-GlcNAc (using TAB1 protein as cosubstrate, at 37°C, pH not specified in the publication); Homo sapiens [Shen 2012]
- 0.16 mM-1 s-1 for UDP-GlcNAc (using Nup62 protein as cosubstrate, at 37°C, pH not specified in the publication); Homo sapiens [Shen 2012]
- 1.15 mM-1 s-1 for UDP-GlcNAc (GtfA-GtfB complex, pH 7.5, 37°C); Streptococcus pneumoniae TIGR4 [Shi 2014]

Specific activity:
- activity of OGT on acceptor substrates is dependent on UDP-GlcNAc concentrations. The observation that OGT has three separate binding constants for UDP-GlcNAc suggested that UDP-GlcNAc concentration could directly affect OGT activity; Rattus norvegicus [Kreppel 1999]
- 0.00111 µmol/min/mg (last purification step); Rattus norvegicus [Haltiwanger 1992]
- 0.161 µmol/min/mg; Homo sapiens [Gross 2005]

Function:
- malfunction (O-GlcNAc transferase knockout is embryonic lethal in a range of animal models); Homo sapiens [Trapannone 2016b]
- malfunction (dysregulation of O-GlcNAcylation in response to high glucose or O-GlcNAc transferase expression has been implicated in metabolic diseases and cancer. Knockdown of O-GlcNAc transferase suppresses cell growth and stem-like cell potential of hepatoma cell); Homo sapiens [Cao 2019]
- malfunction (enzyme knockdown results in nuclear factor-kappaB reporter activation in the cells treated with 10 ng/ml tumor necrosis factor-alpha); Homo sapiens [Iwashita 2012]
- malfunction (gain and loss of ogt function produced the same range of defects); Danio rerio [Webster 2009]
- malfunction (knockdown of O-GlcNAc transferase and host cell factor C1 decreases gluconeogenesis); Homo sapiens [Ruan 2012]
- malfunction (loss of function of SECRET AGENT, leads to an early flowering phenotype. This results from reduced histone H3 lysine 4 trimethylation (H3K4me3) of FLOWERING LOCUS C (FLC) locus, which encodes a key negative regulator of flowering); Arabidopsis thaliana [Xing 2018]
- malfunction (several EOGT mutations that may affect putative N-glycosylation consensus sites are recorded in the cancer database); Mus musculus [Alam 2020]
- malfunction (siRNA-mediated knockdown of the enzyme enhances 26S proteasome assembly and activity); Mus musculus [Xu 2012]
- malfunction (silencing of OGT results in impaired activation of T and B lymphocytes); Homo sapiens [Golks 2007]
- malfunction reducing endogenous mOGT expression leads to alterations in mitochondrial structure and function, including Drp1-dependent mitochondrial fragmentation, reduction in mitochondrial membrane potential, and a significant loss of mitochondrial content in the absence of mitochondrial ROS; Homo sapiens [Sacoman 2017]
- metabolism (O-GlcN acylation affects such diverse cellular processes as transcription, translation, organelle targeting, and protein-protein interactions,1 and is believed to play a role in a variety of signaling cascades that mediate glucose homeostasis and stress responses); Homo sapiens [Gross 2005]
- metabolism (enzyme activation of by UDP-GlcNAc blocks compound C-induced increases in 26S proteasome assembly and activation); Mus musculus [Xu 2012]
- metabolism (host cell factor C1 recruits the enzyme to O-linked beta-N-acetylglucosaminate PGC-1alpha, and O-linked beta-N-acetylglucosamination facilitates the binding of the deubiquitinase BAP1, thus protecting PGC-1alpha from degradation and promoting gluconeogenesis); Homo sapiens [Ruan 2012]
- metabolism (the enzyme mediates glucose-induced production of MIP-1 cytokines at the transcriptional level. The enzyme is a transcriptional co-regulator for MIP-1 gene promoters); Homo sapiens [Chikanishi 2010]
- metabolism (the enzyme probably plays a senior role in determining O-linked N-acetylglucosamine levels); Homo sapiens [Shen 2012]
- metabolism (the enzyme uniquely responsible for transferring N-acetylglucosamine to over a thousand nuclear and cytoplasmic proteins); Homo sapiens [Levine 2018]
- physiological function (Eogt may regulate protein functions by O-GlcNAc modification of their EGF repeats, and cellular metabolism by affecting pyrimidine synthesis and catabolism. Eogt knock-down in the wing leads to metabolic and signaling perturbations that increase cytosolic uracil levels, thereby causing wing blister formation); Drosophila melanogaster [Mueller 2013]
- physiological function (O-GlcNAc modification is abundant, essential and involved in fundamental biological processes); Homo sapiens [Trapannone 2016b]
- physiological function (O-GlcNAc transferase (OGT) and O-GlcNAcase (OGA), interact with the Agamma-globin promoter at the -566 GATA repressor site. O-GlcNAcylation is a mechanism of gamma-globin gene regulation, mediated by modulating the assembly of the GATA-1/FOG-1/Mi2beta repressor complex at the -566 GATA motif within the promoter. Inhibition of OGA by thiamet-G leads to increased occupancy of OGT, OGA and Mi2beta at the Agamma-globin promoter and decreased gamma-globin transcription level. Both OGT and OGA can interact with Mi2beta, GATA-1 and FOG-1, and Mi2beta is OGlcNAcylated); Homo sapiens [Zhang 2016]
- physiological function (O-GlcNAcylation catalysed by O-GlcNAc transferase is a reversible posttranslational modification. O-GlcNAcylation participates in transcription, epigenetic regulation, and intracellular signalling); Homo sapiens [Cao 2019]
- physiological function (O-N-acetylglucosamine (O-GlcNAc) transferase is the only one enzyme responsible for O-GlcNAc glycosylation in more than 1000 proteins and plays an extremely significant role in biochemical processes); Homo sapiens [She 2019]
- physiological function (a post-translational modification enzyme that adds an O-linked beta-N-acetylglucosamine monosaccharide to serine or threonine residues of various proteins); Homo sapiens [Iwashita 2012]
- physiological function (an OGT deletion mutant exhibits several phenotypes. Without agitation, mutant cells aggregate and settle out of the medium. The mutant cells have higher free inorganic phosphate levels, wider thylakoid lumen, and differential accumulation of electron-dense inclusion bodies); Synechococcus elongatus [Sokol 2015]
- physiological function (central factor for T- and B-lymphocytes activation. Overexpression of OGT and the use of inhibitors of the antagonistic enzyme O-GlcNAcase sensitizes T and B cells toward activation. SiRNAmediated knockdown of OGT in T cells leads to an impaired activation of the transcription factors NFAT and NFjB); Homo sapiens [Golks 2007]
- physiological function (endogenous mitochondrial isoform 2 of OGT is not detected in a range of human cell lines, experiments suggest the expression of only a single OGT isoform. Overexpression of the nucleocytoplasmic OGT isoform leads to increased O-GlcNAcylation of mitochondrial proteins, nucleocytoplasmic OGT is necessary and sufficient for the generation of the O-GlcNAc mitochondrial proteome); Homo sapiens [Trapannone 2016a]
- physiological function (increased extracellular glucose decreases mitochondrial motility in hippocampal axons, and OGT overexpression reduces axonal mitochondrial motility and density. The mitochondrial motor-adaptor protein Milton is a required substrate for OGT to arrest mitochondrial motility by mapping and mutating the key O-GlcNAcylated serine residues); Rattus norvegicus [Pekkurnaz 2014]
- physiological function (key enzyme involved in dynamic O-GlcNAcylation of nuclear and cytoplasmic proteins); Homo sapiens [Wang 2017]
- physiological function (mutants of OGT are pupal lethal. Postpupal Drosophila development can proceed with negligible OGT catalysis, while early embryonic development is OGT activity-dependent. A severely hypomorphic OGT mutant complements sxc pupal lethality. The hypomorphic OGT mutant-rescued progeny do not produce F2 adults, because a set of Hox genes is de-repressed in F2 embryos, resulting in homeotic phenotypes); Drosophila melanogaster [Mariappa 2015]
- physiological function (the enzyme activates stem-like cell potential in hepatocarcinoma through O-GlcNAcylation of eukaryotic initiation factor 4E); Homo sapiens [Cao 2019]
- physiological function (the enzyme catalyzes the post-translational modification of proteins. the enzyme (SEC) activates ARABIDOPSIS HOMOLOG OF TRITHORAX1 (ATX1), a histone lysine methyltransferase (HKMT), through O-GlcNAc modification to augment ATX1-mediated H3K4me3 histone modification at FLC locus. SEC transfers an O-GlcNAc group on Ser947 of ATX1, which resides in the SET domain, thereby activating ATX1); Arabidopsis thaliana [Xing 2018]
- physiological function (the enzyme is responsible for all nucleocytoplasmic O-GlcN acylation. Aspartate residues far from the active site drive O-GlcNAc transferase substrate selection); Homo sapiens [Joiner 2019]
- physiological function (the enzyme plays a major role in AMPK regulation of the proteasome); Mus musculus [Xu 2012]
- physiological function (transfection of human EOGT cDNA causes O-GlcNAcylation of Drosphila N, Dl and Ser EGF repeats. EOGT requires a conserved DXD motif for optimal activity, and it is primarily responsible for the transfer of OGlcNAc to high molecular weight proteins, including Dp, in Drosophila larvae. In vivo, the human EOGT cDNA fully rescues homozygotes of a P-element excision mutation of EOGT); Homo sapiens [Mueller 2013]
- physiological function aberrant OGlcNAcylation by the enzyme is linked to insulin resistance, diabetic complications, cancer and neurodegenerative diseases including Alzheimer's disease; Homo sapiens [Lazarus 2011]
- physiological function mitochondrial O-GlcNAc transferase regulates mitochondrial structure, function, and survival in HeLa cell; Homo sapiens [Sacoman 2017]
- physiological function the enzyme is responsible for all nucleocytoplasmic glycosylation; Homo sapiens [Martin 2018]

Expression:
- down-regulated (isoform ncOGT level decreases gradually after 1 month and reduces by up to 60% when rats are 2 years old. The brain sOGT level is nearly undetectable during early development and increases markedly after 15 days after birth, although its level decreases again at age of 2 years); Rattus norvegicus [Liu 2012]

Localisation:
- immunoelectron microscopy shows that OGT is localized to the euchromatin of the nucleus and around the secretory granules of exocrine acinar cells and endocrine islet cells; Rattus norvegicus [Akimoto 1999]
- axon; Rattus norvegicus [Akimoto 2003]
- cytoplasm; Homo sapiens [Shen 2012]
- cytosol; Rattus norvegicus, Arabidopsis thaliana, Rhodobacter sp., Homo sapiens [Haltiwanger 1992, Roos 2000, Maerz 2006, Golks 2007, Kreppel 1999, Okuyama 2003]
- cytosol (mostly localized); Bos taurus [Gao 2001]
- cytosol (the enzyme exists in the nucleus and cytosol simultaneously); Homo sapiens [Seo 2016]
- cytosol (unlike previously described glycosyltransferases, OGT is localized to the cytosol and nucleus); Rattus norvegicus [Kreppel 1997]
- dendrite; Rattus norvegicus [Akimoto 2003]
- mitochondrion; Homo sapiens, Rattus norvegicus [Lazarus 2005, Lazarus 2006, Liu 2012, Sacoman 2017]
- mitochondrion (isoform 2); Homo sapiens [Trapannone 2016a]
- mitochondrion (mitochondrial and nuclear/cytoplasmic variants of OGT); Homo sapiens [Hanover 2003]
- nucleocytoplasm; Homo sapiens [Lazarus 2006]
- nucleocytoplasm (mitochondrial and nuclear/cytoplasmic variants of OGT); Homo sapiens [Hanover 2003]
- nucleoplasm; Rattus norvegicus [Liu 2012]
- nucleoplasm (isoforms 3 and 4); Homo sapiens [Trapannone 2016a]
- nucleus; Homo sapiens, Arabidopsis thaliana, Rhodobacter sp., Rattus norvegicus, Bos taurus, Caenorhabditis elegans [Roos 2000, Akimoto 2003, Golks 2007, Kreppel 1999, Gao 2001, Okuyama 2003, Lubas 1997, Chikanishi 2010, Shen 2012]
- nucleus (amino acids residues 451-453 (DFP) are characterised as the nuclear localisation signal of the enzyme. Tne enzyme binds the importin alpha5 protein, and this association is abolished when the DFP motif of the enzyme is mutated or deleted. O-GlcNAcylation of Ser389, which resides in the tetratricopeptide repeats, plays an important role in the nuclear localisation of the enzyme); Homo sapiens [Seo 2016]
- nucleus (unlike previously described glycosyltransferases, OGT is localized to the cytosol and nucleus); Rattus norvegicus [Kreppel 1997]
- perikaryon; Rattus norvegicus [Akimoto 2003]
- postsynaptic terminal; Rattus norvegicus [Akimoto 2003]
- presynaptic terminal; Rattus norvegicus [Akimoto 2003]
- soluble; Rattus norvegicus [Haltiwanger 1992]
- vasculature; Rattus norvegicus [Lima 2010]
- zymogen granule region; Rattus norvegicus [Akimoto 1999]

Source tissue:
- no activity in kidney; Rattus norvegicus [Konrad 2001]
- 3T3-L1 cell; Mus musculus [Whelan 2008]
- adipose; Rattus norvegicus [Okuyama 2003]
- aorta; Rattus norvegicus [Lima 2010]
- aorta (distribution of OGTase in the aorta is examined by immunofluorescence microscopy); Rattus norvegicus [Akimoto 2001]
- aortic endothelial cell; Rattus norvegicus [Akimoto 2001]
- aortic smooth muscle cell; Rattus norvegicus [Akimoto 2001]
- arterial endothelial cell; Bos taurus [Zhang 2012]
- BJAB cell; Homo sapiens [Golks 2007]
- blood; Oryctolagus cuniculus [Lubas 1997]
- brain; Rattus norvegicus, Homo sapiens, Bos taurus, Mus musculus [Kreppel 1997, Konrad 2001, Wells 2004, Maerz 2006, Gao 2001, Cheung 2008, Sakaidani 2012, Liu 2012]
- brain (cytosolic OGT activity is 10times more abundant in brain tissue compared with muscle, adipose, heart, and liver tissue); Rattus norvegicus [Okuyama 2003]
- BT-20 cell; Homo sapiens [Caldwell 2010]
- cardiac myocyte; Rattus norvegicus [Gawlowski 2012]
- cerebellar cortex; Rattus norvegicus [Akimoto 2003]
- cerebellar Purkinje cell; Rattus norvegicus [Akimoto 2003]
- COS-7 cell; Chlorocebus aethiops [Zachara 2004]
- embryo; Danio rerio [Webster 2009]
- embryonic stem cell; Homo sapiens [Constable 2017]
- erythrocyte (infected with the asexual intraerythrocytic stage of the malaria parasite, Plasmodium falciparum. Comparison of O-glycosylation in Plasmodium falciparum-infected and uninfected erythrocytes); Homo sapiens [Dieckmann-Schuppert 1993]
- exocrine acinar cell; Rattus norvegicus [Akimoto 1999]
- heart; Rattus norvegicus, Mus musculus [Kreppel 1997, Konrad 2001, Hanover 2003, Okuyama 2003, Sakaidani 2012, Gawlowski 2012]
- heart (110 kDa subunit); Rattus norvegicus [Maerz 2006]
- HEK-293 cell; Homo sapiens [Trapannone 2016a]
- HEK-293 cell (expression of OGT shows no significant influence on NFkappaB activity); Homo sapiens [Golks 2007]
- HEK-293T cell; Homo sapiens, Mus musculus [Martin 2018, Liu 2019, Alam 2020]
- HeLa cell; Homo sapiens [Hanover 2003, Trapannone 2016a, Sacoman 2017, Liu 2019]
- HeLa cell (activity is also elevated in HeLa cells transfected with the human cDNA); Homo sapiens [Lubas 1997]
- HeLa cell (cell culture); Homo sapiens [Sakabe 2010]
- Hep-G2 cell; Homo sapiens [Ruan 2012]
- Hep-G2 cell (human liver cell line); Homo sapiens [Taylor 2008]
- hepatoma cell (the level of total O-GlcNAcylation or O-GlcNAc transferase protein is increased in hepatocellular carcinoma); Homo sapiens [Cao 2019]
- hippocampus; Rattus norvegicus [Pekkurnaz 2014]
- HLMVE cell; Homo sapiens [Zhang 2012]
- JURKAT cell; Homo sapiens [Golks 2007]
- kidney; Rattus norvegicus, Mus musculus [Kreppel 1997, Sakaidani 2012]
- Langerhans cell; Rattus norvegicus [Akimoto 1999]
- liver; Rattus norvegicus, Homo sapiens, Mus musculus [Haltiwanger 1992, Kreppel 1997, Konrad 2001, Kreppel 1999, Okuyama 2003, Lubas 1997, Sakaidani 2012, Ruan 2012]
- liver (78 kDa subunit and 110 kDa subunit); Rattus norvegicus [Maerz 2006]
- lung; Rattus norvegicus [Kreppel 1997, Konrad 2001]
- lung (110 kDa subunit); Rattus norvegicus [Maerz 2006]
- lung (highest expression); Mus musculus [Sakaidani 2012]
- lymphocyte; Homo sapiens [Golks 2007]
- MCF-10A cell (mammary epithelial cell); Homo sapiens [Caldwell 2010]
- MCF-12A cell (mammary epithelial cell); Homo sapiens [Caldwell 2010]
- MCF-7 cell; Homo sapiens [Caldwell 2010]
- MDA-MB-231 cell; Homo sapiens [Caldwell 2010]
- MDA-MB-453 cell (breast cancer cell); Homo sapiens [Caldwell 2010]
- MDA-MB-468 cell; Homo sapiens [Caldwell 2010]
- monocyte; Homo sapiens [Chikanishi 2010]
- muscle; Rattus norvegicus, Mus musculus [Kreppel 1997, Hanover 2003, Okuyama 2003]
- muscle (110 kDa subunit); Rattus norvegicus [Maerz 2006]
- Neuro-2a cell (neuro-2a murine neuroblastoma cell, ATCC); Mus musculus [Cheung 2008]
- neuron; Rattus norvegicus [Akimoto 2003, Pekkurnaz 2014]
- ovary; Rattus norvegicus [Kreppel 1997]
- pancreas; Homo sapiens, Rattus norvegicus [Andrali 2005, Maerz 2006, Akimoto 1999]
- pancreas (78 kDa subunit and 110 kDa subunit); Rattus norvegicus [Maerz 2006]
- pancreas (enzyme observed in all tissues, but the highest levels in pancreas); Homo sapiens [Lubas 1997]
- pancreatic islet; Rattus norvegicus [Konrad 2001]
- PBMC cell line; Homo sapiens [Golks 2007]
- PC-12 cell; Rattus norvegicus [Maerz 2006]
- SK-BR-3 cell (breast cancer cell); Homo sapiens [Caldwell 2010]
- skeletal muscle (lowest expression); Mus musculus [Sakaidani 2012]
- spleen; Rattus norvegicus, Mus musculus [Kreppel 1997, Konrad 2001, Sakaidani 2012]
- spleen (78 kDa subunit and 110 kDa subunit); Rattus norvegicus [Maerz 2006]
- stomach (contains very little of the ogt transcripts); Mus musculus [Hanover 2003]
- THP-1 cell; Homo sapiens [Chikanishi 2010]
- thymus; Rattus norvegicus, Mus musculus [Kreppel 1997, Sakaidani 2012]
- uterus; Rattus norvegicus [Kreppel 1997]

References:
[Haltiwanger 1992] Haltiwanger, R.S.; Blomberg, M.A.; Hart, G.W. Glycosylation of nuclear and cytoplasmic proteins. Purification and characterization of a uridine diphospho-N-acetylglucosamine:polypeptide beta-N-acetylglucosaminyltransferase (1992), J. Biol. Chem., 267, 9005-9013.
[Kreppel 1997] Kreppel, L.K.; Blomberg, M.A.; Hart, G.W. Dynamic glycosylation of nuclear and cytosolic proteins. Cloning and characterization of a unique O-GlcNAc transferase with multiple tetratricopeptide repeats (1997), J. Biol. Chem., 272, 9308-9315.
[Roos 2000] Roos, M.D.; Hanover, J.A. Structure of O-linked GlcNAc transferase: Mediator of glycan-dependent signaling (2000), Biochem. Biophys. Res. Commun., 271, 275-280.
[Konrad 2001] Konrad, R.J.; Tolar, J.F.; Hale, J.E.; Knierman, M.D.; Becker, G.W.; Kudlow, J.E. Purification of the O-glycosylated protein p135 and identification as O-GlcNAc transferase (2001), Biochem. Biophys. Res. Commun., 288, 1136-1140.
[Andrali 2005] Andrali, S.S.; Marz, P.; Ozcan, S. Ataxin-10 interacts with O-GlcNAc transferase OGT in pancreatic beta cells (2005), Biochem. Biophys. Res. Commun., 337, 149-153.
[Akimoto 2003] Akimoto, Y.; Comer, F.I.; Cole, R.N.; Kudo, A.; Kawakami, H.; Hirano, H.; Hart, G.W. Localization of the O-GlcNAc transferase and O-GlcNAc-modified proteins in rat cerebellar cortex (2003), Brain Res., 966, 194-205.
[Zachara 2004] Zachara, N.E.; O'Donnell, N.; Cheung, W.D.; Mercer, J.J.; Marth, J.D.; Hart, G.W. Dynamic O-GlcNAc modification of nucleocytoplasmic proteins in response to stress: A survival response of mammalian cells (2004), J. Biol. Chem., 279, 30133-30142.
[Wells 2004] Wells, L.; Kreppel, L.K.; Comer, F.I.; Wadzinski, B.E.; Hart, G.W. O-GlcNAc transferase is in a functional complex with protein phosphatase 1 catalytic subunits (2004), J. Biol. Chem., 279, 38466-38470.
[Lazarus 2005] Lazarus, B.D.; Roos, M.D.; Hanover, J.A. Mutational analysis of the catalytic domain of O-linked N-acetylglucosaminyl transferase (2005), J. Biol. Chem., 280, 35537-35544.
[Maerz 2006] Maerz, P.; Stetefeld, J.; Bendfeldt, K.; Nitsch, C.; Reinstein, J.; Shoeman, R.L.; Dimitriades-Schmutz, B.; Schwager, M.; Leiser, D.; Ozcan, S.; Otten, U.; Ozbek, S. Ataxin-10 interacts with O-linked beta-N-acetylglucosamine transferase in the brain (2006), J. Biol. Chem., 281, 20263-20270.
[Whelan 2008] Whelan, S.A.; Lane, M.D.; Hart, G.W. Regulation of the O-linked beta-N-acetylglucosamine transferase by insulin signaling (2008), J. Biol. Chem., 283, 21411-21417.
[Akimoto 2001] Akimoto, Y.; Kreppel, L.K.; Hirano, H.; Hart, G.W. Hyperglycemia and the O-GlcNAc transferase in rat aortic smooth muscle cells: elevated expression and altered patterns of O-GlcNAcylation (2001), Arch. Biochem. Biophys., 389, 166-175.
[Hanover 2003] Hanover, J.A.; Yu, S.; Lubas, W.B.; Shin, S.H.; Ragano-Caracciola, M.; Kochran, J.; Love, D.C. Mitochondrial and nucleocytoplasmic isoforms of O-linked GlcNAc transferase encoded by a single mammalian gene (2003), Arch. Biochem. Biophys., 409, 287-297.
[Zhang 2009] Zhang, L.; Ren, F.; Li, J.; Ma, X.; Wang, P. A modified coupled enzyme method for O-linked GlcNAc transferase activity assay (2009), Biol. Proced. Online, 11, 170-183.
[Webster 2009] Webster, D.M.; Teo, C.F.; Sun, Y.; Wloga, D.; Gay, S.; Klonowski, K.D.; Wells, L.; Dougan, S.T. O-GlcNAc modifications regulate cell survival and epiboly during zebrafish development (2009), BMC Dev. Biol., 9, 28.
[Akimoto 1999] Akimoto, Y.; Kreppel, L.K.; Hirano, H.; Hart, G.W. Localization of the O-linked N-acetylglucosamine transferase in rat pancreas (1999), Diabetes, 48, 2407-2413.
[Golks 2007] Golks, A.; Tran, T.T.; Goetschy, J.F.; Guerini, D. Requirement for O-linked N-acetylglucosaminyltransferase in lymphocytes activation (2007), EMBO J., 26, 4368-4379.
[Dieckmann-Schuppert 1993] Dieckmann-Schuppert, A.; Bause, E.; Schwarz, R.T. Studies on O-glycans of Plasmodium-falciparum-infected human erythrocytes. Evidence for O-GlcNAc and O-GlcNAc-transferase in malaria parasites (1993), Eur. J. Biochem., 216, 779-788.
[Lazarus 2006] Lazarus, B.D.; Love, D.C.; Hanover, J.A. Recombinant O-GlcNAc transferase isoforms: identification of O-GlcNAcase, yes tyrosine kinase, and tau as isoform-specific substrates (2006), Glycobiology, 16, 415-421.
[Lima 2010] Lima, V.V.; Giachini, F.R.; Carneiro, F.S.; Carneiro, Z.N.; Saleh, M.A.; Pollock, D.M.; Fortes, Z.B.; Carvalho, M.H.; Ergul, A.; Webb, R.C.; Tostes, R.C. O-GlcNAcylation contributes to augmented vascular reactivity induced by endothelin 1 (2010), Hypertension, 55, 180-188.
[Gross 2005] Gross, B.J.; Kraybill, B.C.; Walker, S. Discovery of O-GlcNAc transferase inhibitors (2005), J. Am. Chem. Soc., 127, 14588-14589.
[Kreppel 1999] Kreppel, L.K.; Hart, G.W. Regulation of a cytosolic and nuclear O-GlcNAc transferase. Role of the tetratricopeptide repeats (1999), J. Biol. Chem., 274, 32015-32022.
[Gao 2001] Gao, Y.; Wells, L.; Comer, F.I.; Parker, G.J.; Hart, G.W. Dynamic O-glycosylation of nuclear and cytosolic proteins: cloning and characterization of a neutral, cytosolic beta-N-acetylglucosaminidase from human brain (2001), J. Biol. Chem., 276, 9838-9845.
[Cheung 2008] Cheung, W.D.; Sakabe, K.; Housley, M.P.; Dias, W.B.; Hart, G.W. O-linked beta-N-acetylglucosaminyltransferase substrate specificity is regulated by myosin phosphatase targeting and other interacting proteins (2008), J. Biol. Chem., 283, 33935-33941.
[Taylor 2008] Taylor, R.P.; Parker, G.J.; Hazel, M.W.; Soesanto, Y.; Fuller, W.; Yazzie, M.J.; McClain, D.A. Glucose deprivation stimulates O-GlcNAc modification of proteins through up-regulation of O-linked N-acetylglucosaminyltransferase (2008), J. Biol. Chem., 283, 6050-6057.
[Okuyama 2003] Okuyama, R.; Marshall, S. UDP-N-acetylglucosaminyl transferase (OGT) in brain tissue: temperature sensitivity and subcellular distribution of cytosolic and nuclear enzyme (2003), J. Neurochem., 86, 1271-1280.
[Caldwell 2010] Caldwell, S.A.; Jackson, S.R.; Shahriari, K.S.; Lynch, T.P.; Sethi, G.; Walker, S.; Vosseller, K.; Reginato, M.J. Nutrient sensor O-GlcNAc transferase regulates breast cancer tumorigenesis through targeting of the oncogenic transcription factor FoxM1 (2010), Oncogene, 29, 2831-2842.
[Lubas 1997] Lubas, W.A.; Frank, D.W.; Krause, M.; Hanover, J.A. O-Linked GlcNAc transferase is a conserved nucleocytoplasmic protein containing tetratricopeptide repeats (1997), J. Biol. Chem., 272, 9316-9324.
[Sakabe 2010] Sakabe, K.; Hart, G.W. O-GlcNAc transferase regulates mitotic chromatin dynamics (2010), J. Biol. Chem., 285, 34460-34468.
[Zhang 2012] Zhang, F.; Snead, C.M.; Catravas, J.D. Hsp90 regulates O-linked beta-N-acetylglucosamine transferase: a novel mechanism of modulation of protein O-linked beta-N-acetylglucosamine modification in endothelial cells (2012), Am. J. Physiol. Cell Physiol., 302, C1786-C1796.
[Chikanishi 2010] Chikanishi, T.; Fujiki, R.; Hashiba, W.; Sekine, H.; Yokoyama, A.; Kato, S. Glucose-induced expression of MIP-1 genes requires O-GlcNAc transferase in monocytes (2010), Biochem. Biophys. Res. Commun., 394, 865-870.
[Sakaidani 2012] Sakaidani, Y.; Ichiyanagi, N.; Saito, C.; Nomura, T.; Ito, M.; Nishio, Y.; Nadano, D.; Matsuda, T.; Furukawa, K.; Okajima, T. O-linked-N-acetylglucosamine modification of mammalian Notch receptors by an atypical O-GlcNAc transferase Eogt1 (2012), Biochem. Biophys. Res. Commun., 419, 14-19.
[Ruan 2012] Ruan, H.B.; Han, X.; Li, M.D.; Singh, J.P.; Qian, K.; Azarhoush, S.; Zhao, L.; Bennett, A.M.; Samuel, V.T.; Wu, J.; Yates, J.R.; Yang, X. O-GlcNAc transferase/host cell factor C1 complex regulates gluconeogenesis by modulating PGC-1alpha stability (2012), Cell Metab., 16, 226-237.
[Shen 2012] Shen, D.L.; Gloster, T.M.; Yuzwa, S.A.; Vocadlo, D.J. Insights into O-linked N-acetylglucosamine (O-GlcNAc) processing and dynamics through kinetic analysis of O-GlcNAc transferase and O-GlcNAcase activity on protein substrates (2012), J. Biol. Chem., 287, 15395-15408.
[Gawlowski 2012] Gawlowski, T.; Suarez, J.; Scott, B.; Torres-Gonzalez, M.; Wang, H.; Schwappacher, R.; Han, X.; Yates, J.R.; Hoshijima, M.; Dillmann, W. Modulation of dynamin-related protein 1 (DRP1) function by increased O-linked-beta-N-acetylglucosamine modification (O-GlcNAc) in cardiac myocytes (2012), J. Biol. Chem., 287, 30024-30034.
[Iwashita 2012] Iwashita, Y.; Fukuchi, N.; Waki, M.; Hayashi, K.; Tahira, T. Genome-wide repression of NF-kappaB target genes by transcription factor MIBP1 and its modulation by O-linked beta-N-acetylglucosamine (O-GlcNAc) transferase (2012), J. Biol. Chem., 287, 9887-9900.
[Lazarus 2011] Lazarus, M.; Nam, Y.; Jiang, J.; Sliz, P.; Walker, S. Structure of human O-GlcNAc transferase and its complex with a peptide substrate (2011), Nature, 469, 564-569.
[Xu 2012] Xu, J.; Wang, S.; Viollet, B.; Zou, M.H. Regulation of the proteasome by AMPK in endothelial cells: the role of O-GlcNAc transferase (OGT) (2012), PLoS ONE, 7, e36717.
[Liu 2012] Liu, Y.; Li, X.; Yu, Y.; Shi, J.; Liang, Z.; Run, X.; Li, Y.; Dai, C.L.; Grundke-Iqbal, I.; Iqbal, K.; Liu, F.; Gong, C.X. Developmental regulation of protein O-GlcNAcylation, O-GlcNAc transferase, and O-GlcNAcase in mammalian brain (2012), PLoS ONE, 7, e43724.
[Trapannone 2016a] Trapannone, R.; Mariappa, D.; Ferenbach, A.T.; van Aalten, D.M. Nucleocytoplasmic human O-GlcNAc transferase is sufficient for O-GlcNAcylation of mitochondrial proteins (2016), Biochem. J., 473, 1693-1702.
[Pekkurnaz 2014] Pekkurnaz, G.; Trinidad, J.C.; Wang, X.; Kong, D.; Schwarz, T.L. Glucose regulates mitochondrial motility via Milton modification by O-GlcNAc transferase (2014), Cell, 158, 54-68.
[Sokol 2015] Sokol, K.A.; Olszewski, N.E. The putative eukaryote-like O-GlcNAc transferase of the cyanobacterium Synechococcus elongatus PCC 7942 hydrolyzes UDP-GlcNAc and is involved in multiple cellular processes (2015), J. Bacteriol., 197, 354-361.
[Shi 2014] Shi, W.W.; Jiang, Y.L.; Zhu, F.; Yang, Y.H.; Shao, Q.Y.; Yang, H.B.; Ren, Y.M.; Wu, H.; Chen, Y.; Zhou, C.Z. Structure of a novel O-linked N-acetyl-D-glucosamine (O-GlcNAc) transferase, GtfA, reveals insights into the glycosylation of pneumococcal serine-rich repeat adhesins (2014), J. Biol. Chem., 289, 20898-20907.
[Rodriguez 2015] Rodriguez, A.C.; Yu, S.H.; Li, B.; Zegzouti, H.; Kohler, J.J. Enhanced transfer of a photocross-linking N-acetylglucosamine (GlcNAc) analog by an O-GlcNAc transferase mutant with converted substrate specificity (2015), J. Biol. Chem., 290, 22638-22648.
[Zhang 2016] Zhang, Z.; Costa, F.C.; Tan, E.P.; Bushue, N.; DiTacchio, L.; Costello, C.E.; McComb, M.E.; Whelan, S.A.; Peterson, K.R.; Slawson, C. O-GlcNAc transferase and O-GlcNAcase interact with Mi2beta at the Agamma-globin promoter (2016), J. Biol. Chem., 291, 15628-15640.
[Mariappa 2015] Mariappa, D.; Zheng, X.; Schimpl, M.; Raimi, O.; Ferenbach, A.; Müller, H.; Van Aalten, D. Dual functionality of O-GlcNAc transferase is required for Drosophila development (2015), Open Biology, 5, 15023.
[Mueller 2013] Mueller, R.; Jenny, A.; Stanley, P. The EGF repeat-specific O-GlcNAc-transferase Eogt interacts with notch signaling and pyrimidine metabolism pathways in Drosophila (2013), PLoS ONE, 8, e62835.
[Trapannone 2016b] Trapannone, R.; Rafie, K.; van Aalten, D.M. O-GlcNAc transferase inhibitors current tools and future challenges (2016), Biochem. Soc. Trans., 44, 88-93 .
[She 2019] She, N.; Zhao, Y.; Hao, J.; Xie, S.; Wang, C. Uridine diphosphate release mechanism in O-N-acetylglucosamine (O-GlcNAc) transferase catalysis (2019), Biochim. Biophys. Acta Gen. Subj., 1863, 609-622 .
[Xing 2018] Xing, L.; Liu, Y.; Xu, S.; Xiao, J.; Wang, B.; Deng, H.; Lu, Z.; Xu, Y.; Chong, K. Arabidopsis O-GlcNAc transferase SEC activates histone methyltransferase ATX1 to regulate flowering (2018), EMBO J., 37, e98115 .
[Constable 2017] Constable, S.; Lim, J.M.; Vaidyanathan, K.; Wells, L. O-GlcNAc transferase regulates transcriptional activity of human Oct4 (2017), Glycobiology, 27, 927-937 .
[Martin 2018] Martin, S.E.S.; Tan, Z.W.; Itkonen, H.M.; Duveau, D.Y.; Paulo, J.A.; Janetzko, J.; Boutz, P.L.; Toerk, L.; Moss, F.A.; Thomas, C.J.; Gygi, S.P.; Lazarus, M.B.; Walker, S. Structure-based evolution of low nanomolar O-GlcNAc transferase inhibitors (2018), J. Am. Chem. Soc., 140, 13542-13545 .
[Levine 2018] Levine, Z.G.; Fan, C.; Melicher, M.S.; Orman, M.; Benjamin, T.; Walker, S. O-GlcNAc transferase recognizes protein substrates using an asparagine ladder in the tetratricopeptide repeat (TPR) superhelix (2018), J. Am. Chem. Soc., 140, 3510-3513 .
[Joiner 2019] Joiner, C.M.; Levine, Z.G.; Aonbangkhen, C.; Woo, C.M.; Walker, S. Aspartate residues far from the active site drive O-GlcNAc transferase substrate selection (2019), J. Am. Chem. Soc., 141, 12974-12978 .
[Sacoman 2017] Sacoman, J.L.; Dagda, R.Y.; Burnham-Marusich, A.R.; Dagda, R.K.; Berninsone, P.M. Mitochondrial O-GlcNAc transferase (mOGT) regulates mitochondrial structure, function, and survival in HeLa cells (2017), J. Biol. Chem., 292, 4499-4518 .
[Liu 2019] Liu, L.; Li, L.; Ma, C.; Shi, Y.; Liu, C.; Xiao, Z.; Zhang, Y.; Tian, F.; Gao, Y.; Zhang, J.; Ying, W.; Wang, P.G.; Zhang, L. O-GlcNAcylation of Thr12/Ser56 in short-form O-GlcNAc transferase (sOGT) regulates its substrate selectivity (2019), J. Biol. Chem., 294, 16620-16633 .
[Alam 2020] Alam, S.M.D.; Tsukamoto, Y.; Ogawa, M.; Senoo, Y.; Ikeda, K.; Tashima, Y.; Takeuchi, H.; Okajima, T. N-Glycans on EGF domain-specific O-GlcNAc transferase (EOGT) facilitate EOGT maturation and peripheral endoplasmic reticulum localization (2020), J. Biol. Chem., 295, 8560-8574 .
[Cao 2019] Cao, B.; Duan, M.; Xing, Y.; Liu, C.; Yang, F.; Li, Y.; Yang, T.; Wei, Y.; Gao, Q.; Jiang, J. O-GlcNAc transferase activates stem-like cell potential in hepatocarcinoma through O-GlcNAcylation of eukaryotic initiation factor 4E (2019), J. Cell. Mol. Med., 23, 2384-2398 .
[Wang 2017] Wang, Y.; Zhu, J.; Zhang, L. Discovery of cell-permeable O-GlcNAc transferase inhibitors via tethering in situ click chemistry (2017), J. Med. Chem., 60, 263-272 .
[Seo 2016] Seo, H.G.; Kim, H.B.; Kang, M.J.; Ryum, J.H.; Yi, E.C.; Cho, J.W. Identification of the nuclear localisation signal of O-GlcNAc transferase and its nuclear import regulation (2016), Sci. Rep., 6, 34614 .